Automatic matches of the figure's words to Homo sapiens gene names (unchecked): VTN, EGFR, MTOR, STAT3

Caption: Schematic representation of SRC structure and regulation. The inactive form of SRC is illustrated on the left side, with the specification of each SH domain; in this closed conformation, the phosphorylation of Tyr530 on C-terminal creates a link with the SH2 and the catalytic site, which is positioned on SH1, becoming not accessible for the substrates. In the transition to the active form, the phosphorylation of Tyr419 is showed with the main pathways that act by downstream and upstream effectors. The conformational switch is mediated by many phosphatases, such as PTPα, PTPγ, SHP-1 and -2, and PTP1B, able to dephosphorylate SRC. The regulation of activated SRC is displayed with the RTKs and integrins signaling. In particular, the downstream effectors of RTKs/SRC interaction lead to target genes transcription for survival, proliferation, and angiogenesis sustainment. The interaction of integrins with ECM components and their localization on cell adhesion sites, determines the modulation of cell motility: The SRC signaling pathway induces a cascade that results in the phosphorylation of several proteins, such as FAK, talin, and paxillin, with the final actin cytoskeleton regulation that is responsible for migration and invasion mechanisms.
Paper: The Role of Hypoxia and SRC Tyrosine Kinase in Glioblastoma Invasiveness and Radioresistance. Filippo Torrisi, et al. Cancers (Basel). 2020 Oct;12(10):2860. PMC7599682, F2
Pathway figure: SRC structure and regulation
